Hexosamine biosynthesis pathway and O-GlcNAcylation
Diverse Consequences of Hexosamine Biosynthesis in Cardiovascular Disease. Qinfeng Li, et al. J Mol Cell Cardiol. ;153:104-105. PMC9444167, F1

After uptake through glucose transporters (GLUTs), glucose is phosphorylated by hexokinase (HK) to glucose-6-phosphate (Glc-6-P), which undergoes a series of enzymatic reactions of hexosamine biosynthetic pathway (HBP) to form UDP-GlcNAc. Carbons of glucose may also be shunted to other metabolic pathways. As a key sugar derivative, UDP-GlcNAc may be used for various glycosylations. UDP-GlcNAc is a substrate for O-GlcNAcylation, a prominent post-translational protein modification on serine or threonine sites. Cardiac stress like ischemia, pressure overload, and diabetes leads to activation of HBP and O-GlcNAcylation. While acute elevation of HBP by ischemia confers cardioprotection, chronic activation of hexosamine biosynthesis by sustained pressure overload and uncontrolled hyperglycemia in diabetes causes cardiomyopathy. PPP, pentose phosphate pathway; GPI, glucose-6-phosphate isomerase; GFAT, glutamine:fructose-6-phosphate amidotransferase; Fruc-6-P, fructose-6-phospate; GlcN-6-P, glucosamine-6-phosphate; UDP-GlcNAc, uridine diphosphate N-acetylglucosamine; OGT, O-GlcNAc transferase; OGA, O-GlcNAcase.
